Organism: Homo sapiens
Source: CellChatDB, pathway

Members (8):
ADGRE2, ADGRE5, CD55, LPAR1, LPAR2, LPAR3, SFTPD, THY1

Category: ADGRE